Caption: (A) De novo biosynthesis pathway of sphingolipids and inter-conversion of ceramides and sphingomeylins. R-C(O)-: C16:0-, C18:0-, C20:0-, C22:0-, C24:0-, C24:1-, C26:0- C26:1-. (B) The structure of γ-tocotrienol (γTE).
Paper: Gamma-tocotrienol profoundly alters sphingolipids in cancer cells by inhibition of dihydroceramide desaturase and possibly activation of sphingolipid hydrolysis during prolonged treatment. YUMI JANG, et al. J Nutr Biochem. ;46:49-56. PMC5635819, F1
Pathway figure: De novo biosynthesis pathway of sphingolipids and inter-conversion of ceramides and sphingomeylins
